Reaction: UDP (MNXM1102130) + GD2 (MNXM736168) = UDP-N-acetyl-D-galactosamine (MNXM730213) + GD3 (MNXM730364)
Not balanced or not checked.
Compounds:
- UDP (MNXM1102130; keggG:G10619)
- GD2 (MNXM736168; keggG:G00114)
- UDP-N-acetyl-D-galactosamine (MNXM730213; keggG:G10611)
- GD3 (MNXM730364; keggG:G00113)

The same reaction in each source database:
- KEGG: UDP-N-acetyl-D-galactosamine + GD3 <=> UDP + GD2

Names: (N-acetylneuraminyl)-galactosylglucosylceramide N-acetylgalactosaminyltransferase
EC numbers: 2.4.1.92 ((N-acetylneuraminyl)-galactosylglucosylceramide N-acetylgalactosaminyltransferase)
Source identifiers: KEGG R05946
MetaNetX MNXR153737
